Common intrinsic and extrinsic apoptotic signaling pathways induced by anticancer drugs
Impact of Complex Apoptotic Signaling Pathways on Cancer Cell Sensitivity to Therapy. Ryungsa Kim, et al. Cancers (Basel). 2024 Mar;16(5). PMC10930821, F1

Common intrinsic and extrinsic apoptotic signaling pathways induced by anticancer drugs. In the intrinsic pathway, anticancer drugs activate JNK via mitogen-activated protein kinase kinase (MKK)4/7, which phosphorylates the 14-3-3 protein, dissociates Bax, and activates Bak. Bax and Bak translocate to the mitochondrial outer membrane and release Cyt c. Cyt c then forms apoptosomes containing apoptotic protease activating factor 1 (Apaf-1) and procaspase-9, activating the caspase cascade that leads to apoptotic cell death. JNK phosphorylates Bid (jBid) and migrates through the mitochondria to release second mitochondria-derived activator of caspases (Smac)/high temperature requirement A2 (HtrA2), which inhibits the X-linked inhibitor of apoptosis protein (XIAP) and cellular inhibitor of apoptosis protein (c-IAP), resulting in the activation of caspase-8 and the caspase cascade. JNK also phosphorylates B-cell lymphoma 2 (Bcl-2) and inhibits its function. In the extrinsic pathway, anticancer drugs activate death receptors that recruit the Fas-associated death domain (FADD), tumor necrosis factor (TNF) receptor-associated death domain (TRADD), and procaspase-8 to form a death-induced signaling complex, which in turn activates caspase-8. Caspase-8 cleaves, generating truncated Bid (tBid), which translocates to the mitochondria, releasing proapoptotic proteins such as Cyt c and Smac/HrtA2. JNK activates c-Jun/activator protein 1 (AP-1), which induces apoptosis-promoting genes such as Bak, TNF-α, and Fas L, in turn activating the caspase cascade leading to apoptotic cell death. Abbreviation: TF, transcription factor. This figure was custom-made by Wiley Editing Services based on our freehand drawing

Candidate Homo sapiens genes, from OCR of the figure and alias matching: FADD, TRADD, BAX, BID, HTRA2, XIAP
